Protein: Htt (huntingtin)
Organism: Mus musculus
Source: PhosphoSitePlus regulatory sites
Protein type: Cytoskeletal
UniProt: P42859

Modified sites with a known effect (5):
- S13 phosphorylation: KLMKAFEsLKSFQQQ | function: protein degradation | process: autophagy, induced; transcription, induced | PMID 31088970
- S16 phosphorylation: KAFESLKsFQQQQQQ | function: protein degradation; molecular association, regulation; intracellular localization | protein binding: TPR (disrupted) | PMID 21245084
- R95 dimethylation: NIVAQSLrNSPEFQK | function: methylation; intracellular localization | note: Loss of arginine methylation at R118 reduced HTT recruitment to vesicles by 40%, impaired vesicle trafficking and induced neurotoxicity. | PMID 33852844
- S1159 phosphorylation: LTNPPSLsPIRRKGK | function: intracellular localization | process: cell differentiation, inhibited; exocytosis, inhibited; cell growth, inhibited; apoptosis, inhibited; transcription, inhibited | PMID 17611284; 23678106; 32640230
- S1179 phosphorylation: EQASTPMsPKKVGEA | function: intracellular localization | process: cell differentiation, inhibited; exocytosis, inhibited; cell growth, inhibited; apoptosis, inhibited; transcription, inhibited | PMID 17611284; 23678106; 32640230
